Relations of Homo sapiens MBOAT7 in HumanCyc, through Pathway Commons
These relations were computed from reaction records, so a cited paper may support only one of the underlying steps.

MBOAT7 catalyses a step that follows the step catalysed by AGK; ENPP2 [PMID 14998370].
MBOAT7 catalyses a step that precedes the step catalysed by AACS [PMID 7061490, 12623130, 18094042, 18772128, 20102333, 23396451]; ABHD14B [PMID 31478652]; ACAA1 [PMID 6766863, 11330072]; ACAA2 [PMID 18371312]; ACAT1 [PMID 5725512, 17371050]; ACAT2 [PMID 15733928]; ACLY [PMID 1371749, 18094042, 18772128, 22102020, 22718913, 23932781 and 4 more]; ACSBG1 [PMID 10954726, 12975357, 16371355, 18094042, 18772128]; ACSBG2 [PMID 10954726, 12975357, 16371355, 18094042, 18772128]; ACSF3 [PMID 21846720]; ACSL1 [PMID 10548543, 17379924, 17681178, 18094042, 18772128]; ACSL3 [PMID 10548543, 11889465, 12525535, 17379924, 17681178, 18003621 and 3 more]; ACSL6 [PMID 10548543, 15655248, 17379924, 17681178, 18094042, 18772128]; ACSM1 [PMID 10434065, 11470804]; ACSM3; ACSM4; ACSM5; ACSM6; ACSS1; ACSS2 [PMID 10843999, 18094042, 18772128]; ACSS3; ALDH1B1; ALDH3A1; ALDH3B1; ALDH3B2.
MBOAT7 catalyses a step that precedes the step catalysed by ALDH6A1 [PMID 1527093, 10947204]; BCKDHA [PMID 2365818, 3718468, 9621512]; BCKDHB [PMID 2365818, 3718468, 9621512]; CPT1A [PMID 6361812, 8132483, 9691089, 14598172, 18175080, 20591710]; CPT1B [PMID 6361812, 8132483, 9344464, 14598172, 18175080, 20591710]; CPT1C [PMID 6361812, 8132483, 14598172, 18175080, 20591710]; CPT2 [PMID 1528846, 6361812, 8132483, 14598172, 18175080, 20591710]; DBT [PMID 2365818, 3718468, 9621512]; DHTKD1 [PMID 23141293]; DLD [PMID 2365818, 3718468, 9621512]; HADHB [PMID 7639525]; SCP2 [PMID 10706581]; SLC27A2 [PMID 10198260, 10479480, 10749848, 11980911, 18094042, 18772128 and 2 more]; SLC27A4 [PMID 15653672]; SLC27A5 [PMID 10479480, 10749848, 11980911, 18094042, 18772128].